CENPW (Homo sapiens): relations recorded in Comparative Toxicogenomics Database
Pathway Commons computed the links between genes from records about chemicals. Many just mean that two genes share a chemical or a treatment in the cited papers.

CENPW has its expression controlled by INS [PMID 28628672]; NOG [PMID 27188386].
CENPW has its state changed by AQP7 [PMID 11972053, 32406909]; AQP9 [PMID 11972053, 19341753, 32406909]; AS3MT [PMID 28537708, 32406909]; CTSL [PMID 23968587, 32406909]; GSTO1 [PMID 16930657, 32406909]; PNP [PMID 12928150, 19248796, 32406909]; SLCO1B1 [PMID 16479312, 32406909].
CENPW is affected by 17beta-estradiol [PMID 19167446, 23019147]; 3-isobutyl-1-methyl-7H-xanthine [PMID 28628672]; 4,4'-sulfonyldiphenol [PMID 28628672]; Copper [PMID 24690739]; Dasatinib [PMID 20579391]; Enterolactone [PMID 19167446]; Lactic Acid [PMID 30851411]; N-Nitrosopyrrolidine [PMID 32234424]; N-methyl-4-phenylpyridinium [PMID 24810058]; Resveratrol [PMID 19167446]; acrylamide [PMID 32763439]; aflatoxin B1 [PMID 20106945, 22100608, 27153756]; all-trans-retinoic acid [PMID 21934132, 33167477]; antimycin A [PMID 33512557]; arsenite(3-) [PMID 32406909]; benzo[a]pyrene [PMID 32234424]; benzo[a]pyrene diol epoxide I [PMID 20382639]; bisphenol A [PMID 25181051, 29275510, 30903817]; calcitriol [PMID 21592394]; cisplatin [PMID 27392435]; coumestrol [PMID 19167446]; cyclosporin A [PMID 20106945, 21632981, 25562108, 27989131]; deoxynivalenol [PMID 31863870]; dexamethasone [PMID 28628672]; dicrotophos [PMID 28302478].
CENPW is affected by disulfiram [PMID 24690739]; dorsomorphin [PMID 27188386]; ethyl methanesulfonate [PMID 23649840]; gold molecular entity [PMID 34973136]; indometacin [PMID 28628672]; lead(0) [PMID 28903495]; methyl methanesulfonate [PMID 23649840]; nickel atom [PMID 25583101]; paracetamol [PMID 22230336]; perfluorooctanoic acid [PMID 36326898]; quercetin [PMID 21632981]; rotenone [PMID 33512557]; sodium arsenite [PMID 29361514, 34032870]; sunitinib [PMID 31533062]; tebufenpyrad [PMID 33512557]; testosterone [PMID 21592394]; valproic acid [PMID 23179753, 25979313, 26272509, 27188386, 29154799]; vorinostat [PMID 27188386].
CENPW is in a complex with G3BP1.